# E3 ubiquitin-protein ligase AIRP2
KEGG ortholog K25840
Symbol: AIRP2
EC: 2.3.2.27

Functional classification:
  KEGG Orthology (KO) > Brite Hierarchies > Protein families: genetic information processing > Ubiquitin system
  Enzymes > 2. Transferases > 2.3  Acyltransferases > 2.3.2  Aminoacyltransferases > 2.3.2.27  RING-type E3 ubiquitin transferase
  Ubiquitin system > Ubiquitin ligases (E3) > Single Ring-finger type E3 > Other single Ring-finger type E3

Genes in model organisms:
  Arabidopsis thaliana (thale cress): AIRP2
  Oryza sativa japonica (Japanese rice): 4337424, 4344184

References:
  Stone SL et al. Functional analysis of the RING-type ubiquitin ligase family of Arabidopsis. Plant Physiol 137:13-30 (2005) PMID:15644464
